Relations of Homo sapiens VIPR1 in Comparative Toxicogenomics Database, through Pathway Commons
This database curates links between chemicals and genes. Its gene-to-gene pairs are inferred by rule, often only because both genes are linked to the same chemical, so the cited papers may not show a direct effect.

VIPR1 has its expression controlled by PPARA [PMID 19710929].
VIPR1 is affected by 17beta-estradiol [PMID 19619570, 32145629]; 2,3,7,8-tetrachlorodibenzodioxine [PMID 12377990, 19619570, 19901195, 20106945, 21632981, 22903824 and 1 more]; 3-methylcholanthrene [PMID 20348232]; 4-nonylphenol [PMID 23626723]; 4-tert-octylphenol [PMID 23626723]; 8-Br-cAMP [PMID 22079614]; 9-cis-retinoic acid [PMID 16037943]; Aflatoxin B2 alpha [PMID 30157460]; Arsenic [PMID 32525701]; CH-223191 [PMID 28655636]; GW 4064 [PMID 16037943]; S-(1,2-dichlorovinyl)-L-cysteine [PMID 35811015]; Selenium [PMID 19244175]; afimoxifene [PMID 19901195]; aflatoxin B1 [PMID 30157460]; all-trans-retinoic acid [PMID 23830798]; arsenite(3-) [PMID 23974009]; benzo[a]pyrene [PMID 27901495, 30157460]; cadmium dichloride [PMID 25596134]; chenodeoxycholic acid [PMID 16037943]; chloroacetaldehyde [PMID 25596134]; cidofovir anhydrous [PMID 25596134]; copper(II) sulfate [PMID 19549813]; dioxygen [PMID 25596134]; folic acid [PMID 21867686].
VIPR1 is affected by gallic acid [PMID 34408198]; lipopolysaccharide [PMID 35811015]; nebivolol [PMID 17467819]; nickel atom [PMID 24768652, 25583101]; pirinixic acid [PMID 19710929]; propanal [PMID 26079696]; quercetin [PMID 15309432]; silicon dioxide [PMID 23221170, 25351596, 25895662]; valproic acid [PMID 29154799]; zoledronic acid [PMID 25596134].
VIPR1 is in a complex with AHR.